A KEGG ortholog group

## Functional classification
KEGG Orthology (KO) > Brite Hierarchies > Protein families: genetic information processing > Transcription factors
Transcription factors > Eukaryotic type > Helix-turn-helix > ARID

Name of this ortholog: AT-rich interactive domain-containing protein 5
KEGG ortholog K25857
Symbol: ARID5

## Genes in model organisms
Homo sapiens (human): ARID5A, ARID5B
Mus musculus (house mouse): Arid5a, Arid5b
Rattus norvegicus (rat): Arid5b, Arid5a
Danio rerio (zebrafish): arid5a, arid5b

## References
Watanabe M et al. Regulation of smooth muscle cell differentiation by AT-rich interaction domain transcription factors Mrf2alpha and Mrf2beta. Circ Res 91:382-9 (2002) PMID:12215486
